# SAM-SAH regulon

Organism: Roseobacter sp. MED193
Source: RegPrecise 3
Regulator type: RNA regulatory element
Size: 1 genes in 1 operons
Method: comparative genomics reconstruction; positions are relative to the first gene's start codon

Regulated operons:
Operon metK
  Element: TCCTCTCACAACGGC... at -54 (score 51.9)
  metK (MED193_17904): S-adenosylmethionine synthetase (EC 2.5.1.6)

Biological process: Methionine metabolism
Effector: S-adenosylmethionine; S-adenosylhomocysteine
Regulator family: RF01727
Regulog: SAM-SAH - Rhodobacterales
